# STAT6 (signal transducer and activator of transcription 6)

Organism: Homo sapiens
Source: CollecTRI
Content: signed transcription factor to target gene interactions collected from curated and text-mined resources

Activated targets (43):
- RETN (resistin): ExTRI, SIGNOR; PMID 12574343, 20508200
- COL1A2 (collagen type I alpha 2 chain): ExTRI, TRRUST; PMID 12905482, 14603527
- SOCS1 (suppressor of cytokine signaling 1): DoRothEA-A, ExTRI, SIGNOR, TRRUST; PMID 15199062, 17093501, 18342537, 21828071
- FCER2 (Fc epsilon receptor II): ExTRI, TRRUST; PMID 12070780, 9686563, 9796920
- KDM6B (lysine demethylase 6B): ExTRI, NTNU curated, SIGNOR; PMID 19567879
- CXCL8 (C-X-C motif chemokine ligand 8): CytReg, ExTRI, GEREDB, TRRUST; PMID 16004996, 19419769
- IL19 (interleukin 19): CytReg; PMID 18539194, 24943510
- PTGS2 (prostaglandin-endoperoxide synthase 2): ExTRI, HTRI, TRRUST; PMID 17237818
- IL5 (interleukin 5): ExTRI, GEREDB; PMID 11120785, 16393972, 20608912, 21276008
- COL1A1 (collagen type I alpha 1 chain): ExTRI, TRRUST; PMID 14603527
- FOS (Fos proto-oncogene, AP-1 transcription factor subunit): TRRUST; PMID 11922943, 18342537
- HSD3B2 (hydroxy-delta-5-steroid dehydrogenase, 3 beta- and steroid delta-isomerase 2): ExTRI, SIGNOR, TRRUST; PMID 15632317
- IL4 (interleukin 4): CytReg, ExTRI, TRRUST; PMID 10364072, 10369418, 10373589, 10528163, 10820389, 10982806, 11150515, 11544308, 11687571, 12082548, 12138096, 12218118 and 40 more
- IGF1 (insulin like growth factor 1): GEREDB; PMID 14500651
- CCL13 (C-C motif chemokine ligand 13): CytReg; PMID 21801248
- SELP (selectin P): ExTRI, TRRUST; PMID 10364072
- MRC1 (mannose receptor C-type 1): SIGNOR; PMID 20508200
- TFF3 (trefoil factor 3): ExTRI, GEREDB, NTNU curated; PMID 15004182
- IL24 (interleukin 24): CytReg, ExTRI, NTNU curated; PMID 20620946, 21357535
- CHI3L1 (chitinase 3 like 1): SIGNOR; PMID 20508200
- PPARGC1A (PPARG coactivator 1 alpha): SIGNOR; PMID 20508200
- TNFSF11 (TNF superfamily member 11): CytReg, ExTRI; PMID 12689929, 19801646, 21751242, 25445452
- GATA3 (GATA binding protein 3): ExTRI, NTNU curated; PMID 20956546, 22841009
- CDKN1A (cyclin dependent kinase inhibitor 1A): ExTRI, NTNU curated; PMID 23184467
- RHOA (ras homolog family member A): ExTRI, GEREDB, TRRUST; PMID 19857574, 20006706, 20859068
- TGFB1 (transforming growth factor beta 1): CytReg, ExTRI; PMID 23184467, 27861999
- CCL1 (C-C motif chemokine ligand 1): CytReg; PMID 21801248
- CCL11 (C-C motif chemokine ligand 11): CytReg, ExTRI, GEREDB, TRRUST; PMID 10586089, 11254707, 11415942, 14660485, 15166478, 15972682, 17541284, 19265112, 20169197, 21801248, 22254182
- SLC26A4 (solute carrier family 26 member 4): ExTRI, SIGNOR, TRRUST; PMID 21814192, 24429829
- IL1R1 (interleukin 1 receptor type 1): TRRUST; PMID 8757327
- CNR1 (cannabinoid receptor 1): ExTRI, TRRUST; PMID 17041005, 18156315
- KLF4 (KLF transcription factor 4): SIGNOR; PMID 22378047, 25934862
- IL9 (interleukin 9): CytReg, ExTRI, IntAct; PMID 23727894, 24550509, 26365427
- IRS2 (insulin receptor substrate 2): GEREDB; PMID 10882411
- ALOX15 (arachidonate 15-lipoxygenase): ExTRI, GEREDB, TRRUST; PMID 10657944, 11509556, 12517954, 18799463, 23285160
- IL13RA2 (interleukin 13 receptor subunit alpha 2): GEREDB; PMID 19587021
- CYP2E1 (cytochrome P450 family 2 subfamily E member 1): GEREDB, TRRUST; PMID 20723539
- IL1RN (interleukin 1 receptor antagonist): CytReg, ExTRI, GEREDB; PMID 18342537, 8757327
- GFI1 (growth factor independent 1 transcriptional repressor): ExTRI, GEREDB; PMID 19505891
- BATF (basic leucine zipper ATF-like transcription factor): Pavlidis2021; PMID 26278622
- PPARA (peroxisome proliferator activated receptor alpha): SIGNOR; PMID 20508200
- CCL26 (C-C motif chemokine ligand 26): CytReg, ExTRI, TRRUST; PMID 11544308, 15589317, 16084752, 16810739, 18191727, 18342537, 19419769, 21325281, 23185525
- PPARG (peroxisome proliferator activated receptor gamma): SIGNOR; PMID 20508200

Repressed targets (15):
- STAT4 (signal transducer and activator of transcription 4): ExTRI, GEREDB; PMID 11359632, 17032631, 19324016
- CCL2 (C-C motif chemokine ligand 2): CytReg, ExTRI; PMID 21801248, 21980379
- SELE (selectin E): ExTRI, TRRUST; PMID 9092569
- FOXP3 (forkhead box P3): ExTRI, IntAct, NTNU curated; PMID 18400747, 25126783
- CCL7 (C-C motif chemokine ligand 7): CytReg; PMID 21801248
- NFATC1 (nuclear factor of activated T cells 1): ExTRI, GEREDB; PMID 19801646, 21751242
- NOS2 (nitric oxide synthase 2): ExTRI, GEREDB, NTNU curated; PMID 10882409, 16189417, 24459328
- IL13 (interleukin 13): CytReg, ExTRI, TRRUST; PMID 11415942, 12776189, 16084752, 17142763, 20308800
- STAT1 (signal transducer and activator of transcription 1): TRRUST; PMID 19440213
- IFNG (interferon gamma): CytReg, ExTRI, GEREDB; PMID 10201928, 10528163, 10626890, 10982806, 16621996, 17878383, 22078635, 24968940, 7635985, 9548487
- TLR4 (toll like receptor 4): ExTRI, TRRUST; PMID 16433852
- TNF (tumor necrosis factor): ExTRI, GEREDB; PMID 10227996, 11254707, 16004996, 17878383, 9092569
- IL10 (interleukin 10): CytReg, ExTRI, GEREDB; PMID 15967820, 16393972, 19414776, 20620946
- IL18R1 (interleukin 18 receptor 1): ExTRI, GEREDB; PMID 18714006
- CCL8 (C-C motif chemokine ligand 8): CytReg; PMID 21801248

Targets with no sign in the literature, counted as activated by default (69):
- VEGFA (vascular endothelial growth factor A): ExTRI, NTNU curated; PMID 23414097
- SERPINB3 (serpin family B member 3): GEREDB; PMID 12421571, 15677460
- TNFSF13 (TNF superfamily member 13): GEREDB; PMID 19427796
- TNFRSF11B (TNF receptor superfamily member 11b): GEREDB; PMID 16601843
- IRF1 (interferon regulatory factor 1): ExTRI; PMID 10528163, 10882409
- SERPINB4 (serpin family B member 4): GEREDB; PMID 12421571, 15677460
- TNFRSF8 (TNF receptor superfamily member 8): GEREDB; PMID 14634058
- IRF4 (interferon regulatory factor 4): TRRUST; PMID 10601358
- CISH (cytokine inducible SH2 containing protein): ExTRI, TRRUST; PMID 18194215, 18342537
- RETNLB (resistin like beta): ExTRI; PMID 12574343
- ARG1 (arginase 1): ExTRI; PMID 23913966
- ICOS (inducible T cell costimulator): IntAct; PMID 25126783
- CDKN1B (cyclin dependent kinase inhibitor 1B): ExTRI; PMID 23184467
- BCL6 (BCL6 transcription repressor): ExTRI, NTNU curated; PMID 23852366
- JAK1 (Janus kinase 1): ExTRI; PMID 17433443, 22254182
- IL31 (interleukin 31): ExTRI; PMID 22045870, 24943220
- PDLIM7 (PDZ and LIM domain 7): ExTRI; PMID 20876453
- CDKN2A (cyclin dependent kinase inhibitor 2A): HTRI; PMID 19340300
- CD4 (CD4 molecule): GEREDB; PMID 15637551, 16806176
- PRKCQ (protein kinase C theta): ExTRI; PMID 22586032
- FGFR1 (fibroblast growth factor receptor 1): ExTRI; PMID 23185525
- IL17A (interleukin 17A): ExTRI; PMID 21949021
- CCR4 (C-C motif chemokine receptor 4): GEREDB; PMID 10861028
- CREBBP (CREB binding lysine acetyltransferase): ExTRI; PMID 10373589, 15145939
- OSTM1 (osteoclastogenesis associated transmembrane protein 1): ExTRI; PMID 11922943
- CXCL9 (C-X-C motif chemokine ligand 9): ExTRI; PMID 9786931
- CRYGC (crystallin gamma C): ExTRI; PMID 11544308
- ITGA2B (integrin subunit alpha 2b): ExTRI, TRRUST; PMID 20652946
- BCL2L1 (BCL2 like 1): ExTRI, GEREDB; PMID 11369758, 12023955
- FCER1G (Fc epsilon receptor Ig): ExTRI; PMID 10713330, 9686563
- GAST (gastrin): ExTRI; PMID 24429829
- VCAM1 (vascular cell adhesion molecule 1): ExTRI; PMID 21464207
- DUSP1 (dual specificity phosphatase 1): TRRUST; PMID 18342537
- SMARCA4 (SWI/SNF related BAF chromatin remodeling complex subunit ATPase 4): ExTRI; PMID 18852284
- SOCS3 (suppressor of cytokine signaling 3): ExTRI; PMID 15778369
- ITGAL (integrin subunit alpha L): ExTRI; PMID 11241672
- CCL23 (C-C motif chemokine ligand 23): ExTRI; PMID 17371990
- ALOX12 (arachidonate 12-lipoxygenase, 12S type): TRRUST; PMID 10657944
- EP300 (EP300 lysine acetyltransferase): ExTRI; PMID 18799463
- OPRM1 (opioid receptor mu 1): TRRUST; PMID 20828825
- STAT6 (signal transducer and activator of transcription 6): ExTRI; PMID 10528163, 19324016, 19949830, 23184467, 9548487
- ADRA2B (adrenoceptor alpha 2B): TRRUST; PMID 15037199
- IGHE (immunoglobulin heavy constant epsilon): ExTRI; PMID 15659391, 9440542
- CD40 (CD40 molecule): ExTRI, TRRUST; PMID 11086058, 19801646
- PDCD1LG2 (programmed cell death 1 ligand 2): GEREDB; PMID 12697896
- TH (tyrosine hydroxylase): ExTRI; PMID 21985369
- CCR8 (C-C motif chemokine receptor 8): GEREDB; PMID 10861028
- HRH1 (histamine receptor H1): ExTRI; PMID 20112007
- RPL26 (ribosomal protein L26): ExTRI; PMID 11544308
- CD86 (CD86 molecule): GEREDB; PMID 14636897, 17513694
- FOSB (FosB proto-oncogene, AP-1 transcription factor subunit): TRRUST; PMID 18342537
- SIDT1 (SID1 transmembrane family member 1): TRRUST; PMID 18342537
- CYSLTR1 (cysteinyl leukotriene receptor 1): TRRUST; PMID 16210619
- SNAP25 (synaptosome associated protein 25): ExTRI; PMID 18194215
- SCGB3A1 (secretoglobin family 3A member 1): ExTRI; PMID 16237061
- CSN2 (casein beta): ExTRI; PMID 9199300
- ANXA2 (annexin A2): ExTRI; PMID 20121258
- SLC6A3 (solute carrier family 6 member 3): GEREDB; PMID 15806304
- KRAS (KRas proto-oncogene, GTPase): ExTRI; PMID 17433443
- SPDEF (SAM pointed domain containing ETS transcription factor): ExTRI; PMID 21275604
- SAMHD1 (SAM and HD domain containing deoxynucleoside triphosphate triphosphohydrolase 1): ExTRI; PMID 9786931
- EGLN3 (egl-9 family hypoxia inducible factor 3): TRRUST; PMID 18342537
- ORMDL3 (ORMDL sphingolipid biosynthesis regulator 3): ExTRI, TRRUST; PMID 23461825
- IGHG1 (immunoglobulin heavy constant gamma 1 (G1m marker)): ExTRI; PMID 9469413
- NOTCH4 (notch receptor 4): ExTRI; PMID 24429829
- IL4R (interleukin 4 receptor): ExTRI; PMID 8810328
- PCSK1 (proprotein convertase subtilisin/kexin type 1): ExTRI; PMID 17705178
- CCL17 (C-C motif chemokine ligand 17): CytReg, DoRothEA-A, HTRI, TRRUST; PMID 16810739, 18191727, 25824485
- IL27 (interleukin 27): ExTRI; PMID 22069308
